SGPP2, sphingosine-1-phosphate phosphatase 2 (Homo sapiens)

Lipid-related gene in the LIPID MAPS Proteome Database (LMP005727). Gene ID 130367. UniProt Q8IWX5.

Synonyms: SPP2
Alternate names: sphingosine-1-phosphate phosphatase 2; hSPP2; SPPase2; sphingosine-1-phosphatase 2; sphingosine-1-phosphate phosphotase 2; sphingosine 1-phosphate phosphohydrolase 2
Map Location: 2q36.1
EC Number: 3.1.3.-
Summary: Sphingosine-1-phosphate (S1P) is a bioactive sphingolipid metabolite that regulates diverse biologic processes. SGPP2 catalyzes the degradation of S1P (Ogawa et al., 2003 [PubMed 12411432]).[supplied by OMIM, Jun 2009]
Function: Has specific phosphohydrolase activity towards sphingoid base 1-phosphates. Has high phosphohydrolase activity against dihydrosphingosine-1-phosphate and sphingosine-1-phosphate (S1P) in vitro. May play a role in attenuating intracellular sphingosine 1-phosphate (S1P) signaling. May play a role in pro-inflammatory signaling. {ECO
Induction: Strongly induced by TNF, also induced by bacterial lipopolycaccharides (LPS) in neutrophils, endothelial cells, and other cell types. Not induced by growth-related factors.
Similarity: Belongs to the type 2 lipid phosphate phosphatase family.
Subcellular Location: Endoplasmic reticulum membrane ; Multi-pass membrane protein .
Tissue Specificity: Expressed strongly in kidney and heart, followed by brain, colon, small intestine and lung. Not detected in skeletal muscle, thymus, spleen, liver, placenta, and peripheral blood leukocytes.
KEGG pathways: Sphingolipid metabolism
BioCyc pathways: sphingosine and sphingosine-1-phosphate metabolism
Reactome pathways: Sphingolipid de novo biosynthesis
GO function: sphingosine-1-phosphate phosphatase activity (IDA)
GO process: dephosphorylation (IDA); small molecule metabolic process (TAS); sphingolipid biosynthetic process (TAS); sphingolipid metabolic process (TAS); sphingosine metabolic process (IDA)
GO component: endoplasmic reticulum (IDA); endoplasmic reticulum membrane (TAS); integral component of membrane (IEA)
Domains: Phosphatidic acid phosphatase type 2/haloperoxidase